Organism: Aspergillus fumigatus (strain ATCC MYA-4609 / CBS 101355 / FGSC A1100 / Af293) (Neosartorya fumigata)

Sub-pathway: 2-dehydro-3-deoxy-D-gluconate from pectin
Step 1 of 5: Probable pectinesterase A, gene pmeA, UniProt Q4WBT5, EC 3.1.1.11
  [(1->4)-alpha-D-galacturonosyl methyl ester](n) + n H2O = [(1->4)-alpha-D-galacturonosyl](n) + n methanol + n H(+) [RHEA:22380]
  Location: Secreted
  Function: Involved in maceration and soft-rotting of plant tissue.

Pathway: pectin degradation (glycan metabolism) in Aspergillus fumigatus (strain ATCC MYA-4609 / CBS 101355 / FGSC A1100 / Af293) (Neosartorya fumigata).
